Trp53rkb (MGI:MGI:1914050)
GO-CAM causal activity model. Organism: Mus musculus.

Annotated activities:
- Trp53rkb has protein serine/threonine kinase activity [PMID 11546806]
Other statements:
- Trp53rkb (located in nucleus) [PMID 11546806]